EC 4.1.1.80: 4-hydroxyphenylpyruvate decarboxylase

Other names: 4-hydroxyphenylpyruvate carboxy-lyase
Class: Lyases (EC 4.-.-.-) > Carbon-carbon lyases (EC 4.1.-.-) > Carboxy-lyases (EC 4.1.1.-)
Reaction catalysed:
- 3-(4-hydroxyphenyl)pyruvate + H(+) = (4-hydroxyphenyl)acetaldehyde + CO2
Rhea reactions: 3-(4-hydroxyphenyl)pyruvate + H(+) = (4-hydroxyphenyl)acetaldehyde + CO2 (RHEA:18697)
Comments:
- Reacts with dopamine to give the benzylisoquinoline alkaloid skeleton.
Cofactors recorded on its proteins: Mg(2+) (1), thiamine diphosphate (1)
Pathways recorded on its proteins:
- Amino-acid degradation; Ehrlich pathway (1)

Swiss-Prot proteins (1 in 1 organisms):
- Saccharomyces cerevisiae (strain ATCC 204508 / S288c) (Baker's yeast): ARO10 (Q06408)
